RPL22: innate immunity interactions
Curated in InnateDB. Organism: Homo sapiens.

- EED interacts with RPL22 (physical association). anti bait coimmunoprecipitation, epithelial cell, prostate gland, PMID 24457600; affinity chromatography technology, PMID 24457600
- RNF2 interacts with RPL22 (physical association). coimmunoprecipitation, epithelial cell, prostate gland, PMID 24457600; affinity chromatography technology, PMID 24457600